MNXR182311: RXN-8943.c.metaexp.NADP_NADPH

Reaction: (S)-2-aminopropanal + H(+) + NADPH = NADP(+) + L-alaninol
Mass and charge balanced.
Compounds:
- (S)-2-aminopropanal (MNXM12043; metacycM:CPD-9375), C3H8NO, charge 1, SMILES C[C@H]([NH3+])C=O
- H(+) (MNXM1; mnx:PROTON), H, charge 1, SMILES [H+]
- NADPH (MNXM738702; chebi:57783), C21H26N7O17P3, charge -4, SMILES NC(=O)C1=CN([C@@H]2O[C@H](COP(=O)([O-])OP(=O)([O-])OC[C@H]3O[C@@H](N4C=NC5=C4N=CN=C5N)[C@H](OP(=O)([O-])[O-])[C@@H]3O)[C@@H](O)[C@H]2O)C=CC1
- NADP(+) (MNXM5; chebi:58349), C21H25N7O17P3, charge -3, SMILES NC(=O)C1=CC=C[N+]([C@@H]2O[C@H](COP(=O)([O-])OP(=O)([O-])OC[C@H]3O[C@@H](N4C=NC5=C4N=CN=C5N)[C@H](OP(=O)([O-])[O-])[C@@H]3O)[C@@H](O)[C@H]2O)=C1
- L-alaninol (MNXM8817; chebi:85422), C3H10NO, charge 1, SMILES C[C@H]([NH3+])CO

The same reaction in each source database:
- ModelSEED rxn37380 (RXN-8943.c.metaexp.NADP_NADPH): NADP + L-2-aminopropan-1-ol = NADPH + H+ + L-2-aminopropionaldehyde
